OR6C65 (olfactory receptor, family 6, subfamily C, member 65)
Signalling relations curated in SPIKE. Organism: Homo sapiens.

- Member of: Olfactory receptors-F6 (family)